MNXR172792: reaction in the MetaNetX namespace

Reaction: AKR4C9 (MNXM1100160) + NADPH (MNXM738702) = Enzyme-ligand complex (MNXM162296)
Not balanced or not checked.
Compounds:
- AKR4C9 (MNXM1100160; sabiorkM:31018)
- NADPH (MNXM738702; chebi:57783), C21H26N7O17P3, charge -4, SMILES NC(=O)C1=CN([C@@H]2O[C@H](COP(=O)([O-])OP(=O)([O-])OC[C@H]3O[C@@H](N4C=NC5=C4N=CN=C5N)[C@H](OP(=O)([O-])[O-])[C@@H]3O)[C@@H](O)[C@H]2O)C=CC1
- Enzyme-ligand complex (MNXM162296; sabiorkM:29030)
EC numbers: 1.1.1

The same reaction in each source database:
- SABIO-RK 15002: NADPH + AKR4C9 = Enzyme-ligand complex
